Osteoclast differentiation
Signed signalling graph, receptors to effectors. Organism: Homo sapiens.

FHL2 inhibits (-) TRAF2 FYN; TRAF2 GAB2
CYLD SQSTM1 inhibits (-) TRAF2 FYN; TRAF2 GAB2
IFNB1 activates (+) IFNAR1 JAK1
IFNAR1 JAK1 (any of IFNAR1, IFNAR2, JAK1, TYK2) activates (+) STAT1 IRF9
JAK1 SOCS1 (any of JAK1, TYK2, SOCS1, SOCS3) activates (+) STAT1 IRF9
STAT1 IRF9 (any of STAT1, STAT2, IRF9) inhibits (-) FOS
IL1A (any of IL1A, IL1B) activates (+) IL1R1
IL1R1 activates (+) TRAF2 FYN; TRAF2 GAB2
IFNG activates (+) IFNGR1
IFNGR1 (any of IFNGR1, IFNGR2) activates (+) STAT1
STAT1 inhibits (-) TRAF2 FYN; TRAF2 GAB2
TNF activates (+) TNFRSF1A
TNFRSF1A activates (+) TRAF2 FYN; TRAF2 GAB2
CSF1 activates (+) CSF1R
CSF1R activates (+) PIK3R5; GRB2
GRB2 activates (+) MAPK1
MAPK1 (any of MAPK1, MAPK3) activates (+) Apoptosis
TGFB1 (any of TGFB1, TGFB2) activates (+) TGFBR1
TGFBR1 (any of TGFBR1, TGFBR2) activates (+) Apoptosis
TNFRSF11B inhibits (-) TNFSF11
TNFSF11 activates (+) TNFRSF11A
TNFRSF11A activates (+) TRAF2 FYN; TRAF2 GAB2; BTK BLNK; SYK FCGR1A 102725035; SYK TYROBP SIRPB1
SYK TYROBP SIRPB1 (any of SYK, TYROBP, SIRPB1, SIRPA, TREM2, SIRPG) activates (+) BTK BLNK
SYK FCGR1A 102725035 (any of SYK, FCGR1A, FCGR2A, FCGR2B, FCGR3A, FCGR3B, FCGR2C, LOC102725035, LILRB2, LILRB1, LILRB5, LILRB4, LILRA1, LILRB3, LILRA3, LILRA2, OSCAR, LILRA4, LILRA5, LILRA6) activates (+) BTK BLNK
BTK BLNK (any of BTK, TEC, BLNK, LCP2) activates (+) GAB2 PLCG2
GAB2 PLCG2 activates (+) PPP3CA; CAMK4
CAMK4 activates (+) CREB1
CREB1 activates (+) FOS
PPP3CA (any of PPP3CA, PPP3CB, PPP3CC, PPP3R1, PPP3R2) activates (+) NFATC1
NFATC1 activates (+) Transcription regulation
TRAF2 GAB2 (any of TRAF2, TRAF6, GAB2) activates (+) MAP3K14; MAP3K7 TAB1; RAC1
TRAF2 FYN (any of TRAF2, TRAF6, FYN, LCK) activates (+) MAP3K14; MAP3K7 TAB1; PIK3R5; RAC1
RAC1 activates (+) CYBA
CYBA (any of CYBA, CYBB, NOX1, NCF2, NCF4, NOX3, NCF1) activates (+) hydrogen peroxide
hydrogen peroxide activates (+) MAPK8; MAPK14
PIK3R5 (any of PIK3R5, PIK3CA, PIK3CB, PIK3CD, PIK3CG, PIK3R1, PIK3R2, PIK3R3) activates (+) AKT3
AKT3 (any of AKT3, AKT1, AKT2) activates (+) Apoptosis
MAP3K7 TAB1 (any of MAP3K7, TAB1, TAB2) activates (+) IKBKB; MAP2K6; MAP2K1; MAP2K7
MAP2K7 activates (+) MAPK8
MAPK8 (any of MAPK8, MAPK9, MAPK10) activates (+) FOS
MAP2K6 activates (+) MAPK14
MAPK14 (any of MAPK14, MAPK11, MAPK13, MAPK12) activates (+) FOS
FOS (any of FOS, FOSB, FOSL2, JUN, JUNB, JUND, FOSL1) activates (+) Transcription regulation
IKBKB activates (+) NFKBIA
NFKBIA activates (+) NFKB1
NFKB1 (any of NFKB1, RELA) activates (+) Apoptosis / Transcription regulation
MAP3K14 activates (+) CHUK
CHUK activates (+) NFKB2
NFKB2 (any of NFKB2, RELB) activates (+) Transcription regulation

Genes (123): AKT1, AKT2, AKT3, BLNK, BTK, CAMK4, CHUK, CREB1, CSF1, CSF1R, CYBA, CYBB, CYLD, FCGR1A, FCGR2A, FCGR2B, FCGR2C, FCGR3A, FCGR3B, FHL2, FOS, FOSB, FOSL1, FOSL2, FYN, GAB2, GRB2, IFNAR1, IFNAR2, IFNB1, IFNG, IFNGR1, IFNGR2, IKBKB, IL1A, IL1B, IL1R1, IRF9, JAK1, JUN, JUNB, JUND, LCK, LCP2, LILRA1, LILRA2, LILRA3, LILRA4, LILRA5, LILRA6, LILRB1, LILRB2, LILRB3, LILRB4, LILRB5, LOC102725035, MAP2K1, MAP2K6, MAP2K7, MAP3K14, MAP3K7, MAPK1, MAPK10, MAPK11, MAPK12, MAPK13, MAPK14, MAPK3, MAPK8, MAPK9, NCF1, NCF2, NCF4, NFATC1, NFKB1, NFKB2, NFKBIA, NOX1, NOX3, OSCAR, PIK3CA, PIK3CB, PIK3CD, PIK3CG, PIK3R1, PIK3R2, PIK3R3, PIK3R5, PLCG2, PPP3CA, PPP3CB, PPP3CC, PPP3R1, PPP3R2, RAC1, RELA, RELB, SIRPA, SIRPB1, SIRPG, SOCS1, SOCS3, SQSTM1, STAT1, STAT2, SYK, TAB1, TAB2, TEC, TGFB1, TGFB2, TGFBR1, TGFBR2, TNF, TNFRSF11A, TNFRSF11B, TNFRSF1A, TNFSF11, TRAF2, TRAF6, TREM2, TYK2, TYROBP